MNXR187095: reaction in the MetaNetX namespace

Reaction: a [glycerolipid]-ricinoleate (MNXM147409) + 2 FERROCYTOCHROME-B5 (MNXM726613) + O2 (MNXM735438) = a [glycerolipid]-densipolate (MNXM147944) + 2 FERRICYTOCHROME-B5 (MNXM726595) + 2 H2O (WATER)
Not balanced or not checked.

The same reaction in each source database:
- ModelSEED rxn46827: O2 + 2 H+ + 2 FERROCYTOCHROME-B5 + CPD-17396 = 2 H2O + 2 FERRICYTOCHROME-B5 + CPD-17397
